Pathway figure: Schematic presentation of signaling pathways influenced by anti-diabetic drugs to counteract doxorubicin cardiotoxicity
Paper: Anti-Diabetic Therapies and Cancer: From Bench to Bedside. Dimitris Kounatidis, et al. Biomolecules. 2024 Nov;14(11). PMC11591849, F4
Text mining of the figure suggests these Homo sapiens genes: BECN1, MAP6, IL6, TNF, GPX1, GPX2, GPX3, GPX4, GPX5, GPX6, GPX7, GPX8, GTF2H1, SQSTM1, KHDRBS1, NUP62, DCTN4, PPARGC1A, PRKAA1, PRKAA2, PRKAB1, PRKAB2, PRKAG1, PRKAG2, PRKAG3, BCL2, SIRT1, MET

Caption: Schematic presentation of signaling pathways influenced by anti-diabetic drugs to counteract doxorubicin cardiotoxicity. Metformin may enhance cardiac function by modulating autophagy and mitophagy pathways, which is evidenced by the normalization of autophagy markers such as beclin-1, LC3B-II, and p62. Liraglutide demonstrates the ability to reduce inflammation and apoptosis by decreasing the levels of pro-inflammatory cytokines (IL-6 and TNF-α), downregulating the pro-apoptotic caspase-3, and upregulating the anti-apoptotic protein Bcl-2. On the other hand, linagliptin exhibits anti-oxidant properties, potentially reducing oxidative stress through the reduction of GPx activity, thereby limiting ROS generation, decreasing lipid peroxidation, and mitigating MDA formation. This process preserves cellular integrity and improves myocardial fiber structure, which is crucial in alleviating DOX-induced cardiomyopathy. Lastly, empagliflozin is illustrated to potentially mitigate DOX-related cardiac injury by enhancing mitochondrial biogenesis through the activation of the AMPK/SIRT1/PGC-1α pathway. Additionally, it may reduce ferroptosis and enhance ketogenesis, contributing further to its cardioprotective effects [176,188,189,199,200,201]. Abbreviations: AMPK: AMP-activated protein kinase; Bcl-2: B cell lymphoma 2; DOX: Doxorubicin; EMPA: Empagliflozin; GPx: Glutathione peroxidase; IL-6: Interleukin 6; LC3B-II: Microtubule-associated protein 1A/1B light chain 3B, form II; LINA: Linagliptin; LIRA: Liraglutide: MDA: Malondialdehyde; MTF: Metformin; PGC-1α: Peroxisome proliferator-activated receptor gamma coactivator 1-alpha; ROS: Reactive oxygen species; SIRT1: Sirtuin 1; TNF-α: Tumor necrosis factor-alpha. Created with www.BioRender.com
